Nsp4 and Nsp6 protein interactions
COVID-19 Disease Map. Organism: Homo sapiens.

Authors: Arnau Montagud, Barcelona Supercomputing Center, Spain Miguel Ponce de Leon, Barcelona Supercomputing Center, Spain Description: Molecular mechanisms affected by Nsp4 and Nsp6 proteins of SARS-CoV-2

Interactions:
- P1 [cell] + P0 [cell] => P-ATPase (P0:P1) [cell] (association)
- ATP13A3 [cell] + P-ATPase (P0:P1) [cell] => P-ATPase (P0:P1:ATP13A3) [cell] (association)
- Nsp6 [cell] + P-ATPase (P0:P1:ATP13A3) [cell] => P-ATPase:Nsp6 (Nsp6:P1:P0:ATP13A3) [cell] (association; Nsp6 binds ATP13A3 []; PMID 32353859)
- SLC6A15 [cell] + Loratadine [cell] => Loratadine:SLC6A15 [cell] (association; PMID 32353859)
- Nsp6 [cell] + SLC6A15 [cell] => SLC6A15:Nsp6 [cell] (association; PMID 32353859)
- SLC6A15 [cell] + Orf9c [cell] => Orf9c:SLC6A15 [cell] (association; PMID 32353859)
- SLC6A15 [cell] + M [cell] => M:SLC6A15 [cell] (association; PMID 32353859)
- NUP210 [endoplasmic reticulum] + Selinexor [cell] => NUP210:Selinexor [endoplasmic reticulum] (association; PMID 32353859)
- Several drugs [cell] + SIGMAR1 [endoplasmic reticulum] => SIGMAR1:Several drugs [endoplasmic reticulum] (association; PMID 32353859)
- NUP210 [endoplasmic reticulum] => NUP210 [nucleus] (PMID 14517331)
- Nsp4 [cell] + NUP210 [endoplasmic reticulum] => Nsp4:NUP210 [endoplasmic reticulum] (association; Nsp6 binds NUP210 []; PMID 32353859)
- Nsp4:NUP210 [endoplasmic reticulum] => NUP210:Nsp4 [nucleus] (PMID 14517331)
- Nsp4 [cell] + DNAJC11 [mitochondrial matrix] => Nsp4:DNAJC11 [mitochondrial matrix] (association; Nsp6 binds DNAJC11 []; PMID 32353859)
- F1 [mitochondrial matrix] + F0 [mitochondrial matrix] => F-ATPase (F0:F1) [mitochondrial matrix] (association)
- ATP5MG [mitochondrial matrix] + F-ATPase (F0:F1) [mitochondrial matrix] => F-ATPase (F1:ATP5MG:F0) [mitochondrial matrix] (association)
- Nsp6 [cell] + F-ATPase (F1:ATP5MG:F0) [mitochondrial matrix] => F-ATPase:Nsp6 (F1:Nsp6:F0:ATP5MG) [mitochondrial matrix] (association; Nsp6 binds ATP5MG []; PMID 32353859)
- Nsp6 [cell] + SIGMAR1 [endoplasmic reticulum] => SIGMAR1:Nsp6 [endoplasmic reticulum] (association; Nsp6 binds SIGMAR1 []; PMID 32353859)
- SIGMAR1 [endoplasmic reticulum] => SIGMAR1 [cell] (PMID 10406945)
- SIGMAR1 [endoplasmic reticulum] => SIGMAR1 [nucleus] (PMID 10406945)
- SIGMAR1:Nsp6 [endoplasmic reticulum] => Nsp6:SIGMAR1 [nucleus] (PMID 10406945)
- SIGMAR1:Nsp6 [endoplasmic reticulum] => Nsp6:SIGMAR1 [cell] (PMID 10406945)
- Nsp4 [mitochondrion] + TIM complex (TIMM10B:TIMM10:TIMM29:TIMM22:TIMM9) [mitochondrial matrix] => TIM complex:Nsp4 (TIMM22:TIMM10:TIMM29:Nsp4:TIMM10B:TIMM9) [mitochondrial matrix] (association; Nsp6 binds TIMM9, 10, 10B and 29. []; PMID 32353859)
- ATP6AP1 [endoplasmic reticulum] + Bafilomycin A1 [cell] => Bafilomycin A1:ATP6AP1 [endoplasmic reticulum] (association; PMID 32353859)
- V-type proton ATPase (V1 subunit (ATP6V1B1:ATP6V1G2:ATP6V1H:ATP6V1B2:ATP6V1D:ATP6V1C2:ATP6V1E2:ATP6V1E1:ATP6V1C1:ATP6V1A:ATP6V1G1):V0 subunit (TCIRG1:ATP6V0E1:ATP6V0B:ATP6V0D2:ATP6V0E2:ATP6V0A2:ATP6V0A1:ATP6V0C:ATP6V0D1)) [endoplasmic reticulum] + ATP6AP1 [endoplasmic reticulum] => V-ATPase (V0:V1:ATP6AP1) [endoplasmic reticulum] (association)
- Nsp6 [cell] + V-ATPase (V0:V1:ATP6AP1) [endoplasmic reticulum] => V-ATPase:Nsp6 (V0:Nsp6:ATP6AP1:V1) [endoplasmic reticulum] (association; Nsp6 binds ATP6AP1 []; PMID 32353859)
- V-ATPase (V0:V1:ATP6AP1) [endoplasmic reticulum] => V-ATPase (V0:ATP6AP1:V1) [endosome]
- V-ATPase:Nsp6 (V0:Nsp6:ATP6AP1:V1) [endoplasmic reticulum] => V-ATPase:Nsp6 (V1:V0:Nsp6:ATP6AP1) [endosome]
- H+ [cell] => H+ [endoplasmic reticulum] (transport; catalysed by V-type proton ATPase (V1 subunit (ATP6V1B1:ATP6V1G2:ATP6V1H:ATP6V1B2:ATP6V1D:ATP6V1C2:ATP6V1E2:ATP6V1E1:ATP6V1C1:ATP6V1A:ATP6V1G1):V0 subunit (TCIRG1:ATP6V0E1:ATP6V0B:ATP6V0D2:ATP6V0E2:ATP6V0A2:ATP6V0A1:ATP6V0C:ATP6V0D1)) [endoplasmic reticulum]; PMID 22335796)
- Nsp4 [cell] => Nsp4 [mitochondrion] (stimulated by TOM complex (TOMM22:TOMM70:TOMM5:TOMM40:TOMM20:TOMM7) [mitochondrion]; PMID 32353859)
- IDE [cell] => IDE [cell]
- Nsp4 [cell] + IDE [cell] => IDE:Nsp4 [cell] (association; Nsp6 binds IDE []; PMID 32353859)
- IDE [cell] => IDE [human host] (To confirm the extracellular occurrence of IDE in vivo, we identified intact IDE in human cerebrospinal fluid of both normal and Alzheimer subjects. [DOI:10.1074/jbc.273.49.32730] IDE can be found in cytosol, extracellular region or secreted, mitochondrion, nucleus, peroxisome and plasma membrane [https://www.uniprot.org/uniprot/P14735#subcellular_location]; PMID 9830016)
- IDE:Nsp4 [cell] => Nsp4_IDE (IDE:Nsp4) [human host] (IDE can be found in cytosol, extracellular region or secreted, mitochondrion, nucleus, peroxisome and plasma Membrane [https://www.uniprot.org/uniprot/P14735#subcellular_location])
- IDE:Nsp4 [cell] => IDE:Nsp4 [cell] (IDE can be found in cytosol, extracellular region or secreted, mitochondrion, nucleus, peroxisome and plasma Membrane [https://www.uniprot.org/uniprot/P14735#subcellular_location])
- Nsp3 (+) mRNA [cell] => Nsp3 (-) mRNA [cell] (PMID 32353859)
- Nsp3 (+) mRNA [cell] => Nsp3 [double membrane vesicle viral factory] (PMID 32353859)
- Nsp3 (+) mRNA [cell] => (degraded)
- Nsp3 (-) mRNA [cell] => Nsp3 (+) mRNA [cell] (PMID 32353859)
- Nsp3 (-) mRNA [cell] => (degraded)
- Nsp3 [double membrane vesicle viral factory] + Nsp6 [cell] + Nsp4 [cell] => Nsp6:Nsp4:Nsp3 [double membrane vesicle viral factory] (From SARS-COV-1: Through similar assays, the region PL2pro−NAB−βSM was found to interact with Nsp4 as well as Nsp12 (Pan et al., 2008). The SARS-CoV PL2pro was further shown to bind ORF7a and Nsp6 by using proteomics analysis (Neuman et al., 2008). []; PMID 32353859, 29128390)
- Nsp3 [double membrane vesicle viral factory] => (degraded)
- Nsp6:Nsp4:Nsp3 [double membrane vesicle viral factory] activates Plasma membrane organization [double membrane vesicle viral factory] (From SARS-COV-1: Co-expression of Nsp3, Nsp4, and Nsp6 can induce DMV formation in SARS-CoV-infected cells but the same result was not observed when Nsp3 lacking its C-terminal third (residues 1319–1922) was co-expressed with Nsp4 and Nsp6 (Angelini et al., 2013). [] doi:10.1101/2020.03.22.002386; PMID 29128390)
- Nsp4_ALG11 (ALG11:Nsp4) [endoplasmic reticulum] => Nsp4_ALG11 (ALG11:Nsp4) [endoplasmic reticulum]
- Nsp6 [cell] => (degraded)
- Nsp4 [cell] + ALG11 [endoplasmic reticulum] => Nsp4_ALG11 (ALG11:Nsp4) [endoplasmic reticulum] (association; PMID 32353859)
- ALG11 [endoplasmic reticulum] => ALG11 [endoplasmic reticulum]
- Nsp6 (-) mRNA [cell] => Nsp6 (+) mRNA [cell] (PMID 32353859)
- Nsp6 (-) mRNA [cell] => (degraded)
- Nsp6 (+) mRNA [cell] => (degraded)
- Nsp6 (+) mRNA [cell] => Nsp6 (-) mRNA [cell] (PMID 32353859)
- Nsp6 (+) mRNA [cell] => Nsp6 [cell] (PMID 32353859)
- Nsp4 [cell] => (degraded)
- Nsp4 (+) mRNA [cell] => (degraded)
- Nsp4 (+) mRNA [cell] => Nsp4 [cell] (PMID 32353859)
- Nsp4 (+) mRNA [cell] => Nsp4 (-) mRNA [cell] (PMID 32353859)
- Nsp4 (-) mRNA [cell] => Nsp4 (+) mRNA [cell] (PMID 32353859)
- Nsp4 (-) mRNA [cell] => (degraded)

Genes: DNAJC11, NUP210, ALG11, SIGMAR1, IDE, TOMM22, TOMM70, TOMM5, TOMM40, TOMM20, TOMM7, TIMM22, TIMM10, TIMM29, TIMM10B, TIMM9, ATP6AP1, ATP13A3, ATP5MG, SLC6A15, ATP6V1B1, ATP6V1G2, ATP6V1H, ATP6V1B2, ATP6V1D, ATP6V1C2, ATP6V1E2, ATP6V1E1, ATP6V1C1, ATP6V1A, ATP6V1G1, TCIRG1, ATP6V0E1, ATP6V0B, ATP6V0D2, ATP6V0E2, ATP6V0A2, ATP6V0A1, ATP6V0C, ATP6V0D1

Small molecules and drugs: Selinexor, Loratadine, Bafilomycin A1, Several drugs, H+

Outcomes and processes: Plasma membrane organization